EC 4.2.3.22: germacradienol synthase

Other names: germacradienol/germacrene-D synthase
Class: Lyases (EC 4.-.-.-) > Carbon-oxygen lyases (EC 4.2.-.-) > Acting on phosphates (EC 4.2.3.-)
Reaction catalysed:
- (2E,6E)-farnesyl diphosphate + H2O = (1E,4S,5E,7R)-germacra-1(10),5-dien-11-ol + diphosphate
Rhea reactions: (2E,6E)-farnesyl diphosphate + H2O = (1E,4S,5E,7R)-germacra-1(10),5-dien-11-ol + diphosphate (RHEA:22436)
Comments:
- H-1si of farnesyl diphosphate is lost in the formation of (1E,4S,5E,7R)-germacra-1(10),5-dien-11-ol.
- Formation of (-)-germacrene D involves a stereospecific 1,3-hydride shift of H-1si of farnesyl diphosphate.
- Both products are formed from a common intermediate.
- The enzyme mediates a key step in the biosynthesis of geosmin (see EC 4.1.99.16), a widely occurring metabolite of many streptomycetes, bacteria and fungi.
- Also catalyzes the reaction of EC 4.2.3.75.
Cofactors recorded on its proteins: Mg(2+) (2)
Pathways recorded on its proteins:
- Secondary metabolite biosynthesis; geosmin biosynthesis (1)
- Sesquiterpene biosynthesis; germacradienol biosynthesis; germacradienol from farnesyl diphosphate (1)
- Sesquiterpene biosynthesis; germacrene D biosynthesis; germacrene D from farnesyl diphosphate (1)
- Secondary metabolite biosynthesis; terpenoid biosynthesis (1)

Swiss-Prot proteins (2 in 2 organisms):
- Streptomyces coelicolor (strain ATCC BAA-471 / A3(2) / M145): cyc2 (Q9X839)
- Vitis vinifera (Grape): VIT_19s0014g04930 (Q6Q3H3)
